MNXR155594: Diacylglycerol kinase(20:5(5Z,8Z,11Z,14Z,17Z)/18:3(6Z,9Z,12Z))

Reaction: 1,2-Diacyl-sn-glycerol(20:5(5Z,8Z,11Z,14Z,17Z)/18:3(6Z,9Z,12Z)) (MNXM1091572) + ATP (MNXM3) = 1-5,8,11,14,17-eicosapentaenoyl-2-6,9,12-octadecatrienoyl-sn-glycerol-3-phosphate (MNXM1093579) + ADP (MNXM40333)
Not balanced or not checked.

The same reaction in each source database:
- BiGG DAGK_EPA_GLNA_c (Diacylglycerol kinase(20:5(5Z,8Z,11Z,14Z,17Z)/18:3(6Z,9Z,12Z))): ADP C10H12N5O10P2 + H+ + 1-5,8,11,14,17-eicosapentaenoyl-2-6,9,12-octadecatrienoyl-sn-glycerol-3-phosphate = ATP C10H12N5O13P3 + 1,2-Diacyl-sn-glycerol(20:5(5Z,8Z,11Z,14Z,17Z)/18:3(6Z,9Z,12Z))
